EC 4.2.3.28: ent-cassa-12,15-diene synthase (BRENDA)
Reaction: ent-copalyl diphosphate = ent-cassa-12,15-diene + diphosphate
Class: Lyases > Carbon-oxygen lyases > Acting on phosphates
Synonyms: OsDTC1, OsKSL7
BRENDA pathways: diterpene phytoalexins precursors biosynthesis
KEGG pathways: Biosynthesis of secondary metabolites; Diterpenoid biosynthesis
MetaCyc pathways: diterpene phytoalexins precursors biosynthesis

Protein in Oryza sativa: KSL7 (Q0E088) (L. cv. Nipponbare) [Sassa 2004]; studied in [Okada 2009]
Natural substrates and products in Oryza sativa: ent-copalyl diphosphate -> ent-cassa-12,15-diene + diphosphate (the enzyme produces ent-cassa-12,15-diene, a precursor of the rice phytoalexins (-)-phytocassanes A-E. Cholic acid induces transcription of the AsKSL7 gene) [Sassa 2004]
Substrates and products in Oryza sativa: ent-copalyl diphosphate -> ent-cassa-12,15-diene + diphosphate [Sassa 2004, Okada 2009]
Names used in Oryza sativa: OsDTC1 [Sassa 2004, Okada 2009]; OsKSL7 [Sassa 2004, Okada 2009]

References:
[Sassa 2004] Sassa, T.; Yajima, A.; Yabuta, G.; Mori, K.; Oikawa, H.; Toshima, H.; Shibuya, N.; Nojiri, H.; Omori, T.; Nishiyama, M.; Yamane, H. Molecular cloning and characterization of a cDNA encoding ent-cassa-12,15-diene synthase, a putative diterpenoid phytoalexin biosynthetic enzyme, from suspension-cultured rice cells treated with a chitin elicitor (2004), Plant J., 37, 1-8.
[Okada 2009] Okada, A.; Okada, K.; Miyamoto, K.; Koga, J.; Shibuya, N.; Nojiri, H.; Yamane, H. OsTGAP1, a bZIP transcription factor, coordinately regulates the inductive production of diterpenoid phytoalexins in rice (2009), J. Biol. Chem., 284, 26510-26518.